MNXR110604: R06876

Reaction: 3,3',5-tribromobisphenol A (MNXM6768) + bromide (MNXM740736) = 3,3',5,5'-tetrabromobisphenol A (MNXM9942)
Not balanced or not checked.
Compounds:
- 3,3',5-tribromobisphenol A (MNXM6768; chebi:33218), C15H13Br3O2, charge 0, SMILES CC(C)(C1=CC=C(O)C(Br)=C1)C1=CC(Br)=C(O)C(Br)=C1
- bromide (MNXM740736; chebi:15858), Br, charge -1, SMILES [Br-]
- 3,3',5,5'-tetrabromobisphenol A (MNXM9942; chebi:33217), C15H12Br4O2, charge 0, SMILES CC(C)(C1=CC(Br)=C(O)C(Br)=C1)C1=CC(Br)=C(O)C(Br)=C1
EC numbers: 1.97.1.-

The same reaction in each source database:
- KEGG R06876: Tetrabromobisphenol A <=> Tribromobisphenol A + Hydrobromic acid
- ModelSEED rxn04685 (R06876): H+ + Tetrabromobisphenol A = HBr + Tribromobisphenol A
